Organism: Xenopus laevis

Steps in order:

(1) Binding
TCF + Groucho → Groucho:TCF
Compartment: nucleus
Where:
  TCF: family of Homo sapiens TCF7, LEF1, TCF7L2, TCF7L1; Caenorhabditis elegans pop-1; Drosophila melanogaster pan; Xenopus laevis tcf7l1.L
  Groucho: family of Homo sapiens TLE4, TLE3, TLE2, TLE1; Caenorhabditis elegans unc-37; Xenopus laevis tle4.S
  Groucho:TCF = complex of TCF, Groucho
References, PMID: 9783586, 15473860
Next: step 2

(2) Binding
Groucho:TCF + Wnt target gene {form 1} → Groucho:TCF and DNA
Compartment: nucleus
Where:
  Wnt target gene {form 1} = complex of regulatory region of Wnt target gene (IGS_0000036), coding region of Wnt target gene (IMR_0100839)
  Groucho:TCF and DNA = complex of Wnt target gene {form 1}, Groucho:TCF
References, PMID: 15473860

Members (sub-pathways included) (5): apc.L, axin1.L, ctnnb1.L, tcf7l1.L, tle4.S
Homo sapiens genes: APC, AXIN1, AXIN2, BTRC, CTNNB1, CUL1, GSK3B, IGS_0000036, IMR_0100839, LEF1, SKP1, TCF7, TCF7L1, TCF7L2, TLE1, TLE2, TLE3, TLE4
Drosophila melanogaster genes: Apc, Axn, Cul1, Roc1a, SkpA, arm, pan, slmb
Caenorhabditis elegans genes: apr-1, pop-1, unc-37, wrm-1

Pathway: Signaling without Wnt (Canonical) ( Xenopus axis formation Wnt signaling pathway Diagram )
INOH (Pathway Commons 12) MI0037051

Contains the pathways:
- Beta catenin degradation signaling (Canonical) ( Xenopus axis formation Wnt signaling pathway Diagram )

References, PMID: 15473860